Botulinum Toxins, Type A
Rattus norvegicus, Comparative Toxicogenomics Database, MeSH D019274

Botulinum Toxins, Type A results in increased expression of mRNA:
- Ankrd1, Ankrd2, Csrp3, Myod1, Trim63, Ttn (PMID 18603602)

Botulinum Toxins, Type A results in increased expression of protein:
- Crp, Tnf (PMID 29739252)
- Myh2 (PMID 19260067)

Botulinum Toxins, Type A results in decreased expression of protein:
- Myh4, Ttn (PMID 19260067)

Botulinum Toxins, Type A results in increased cleavage of protein:
- Snap25 (PMID 10978741)

Interactions in context:
- [Botulinum Toxins, Type A results in increased expression of and results in increased activity of ACHE protein] which results in decreased abundance of Acetylcholine (PMID 37507053)
- Rivastigmine inhibits the reaction [[Botulinum Toxins, Type A results in increased expression of and results in increased activity of ACHE protein] which results in decreased abundance of Acetylcholine] (PMID 37507053)
- Botulinum Toxins, Type A inhibits the reaction [[Potassium co-treated with Calcium] results in increased secretion of CALCA protein] (PMID 17666428)
- Botulinum Toxins, Type A inhibits the reaction [Streptozocin results in decreased expression of CALCA protein] (PMID 30583000)
- Rivastigmine inhibits the reaction [Botulinum Toxins, Type A results in increased expression of CRP protein] (PMID 29739252)
- Botulinum Toxins, Type A inhibits the reaction [Streptozocin results in increased phosphorylation of MAPK1 protein] (PMID 30583000)
- Botulinum Toxins, Type A inhibits the reaction [Streptozocin results in increased phosphorylation of MAPK3 protein] (PMID 30583000)
- Botulinum Toxins, Type A inhibits the reaction [Cyclophosphamide results in increased expression of PTGER4 protein] (PMID 18514386)
- Botulinum Toxins, Type A inhibits the reaction [Capsaicin results in increased expression of PTGS2 protein] (PMID 17141941)
- Botulinum Toxins, Type A inhibits the reaction [Cyclophosphamide results in increased expression of PTGS2 protein] (PMID 18514386)
- [Botulinum Toxins, Type A co-treated with botulinum toxin type E] results in increased cleavage of SNAP25 protein (PMID 10978741)
- Botulinum Toxins, Type A inhibits the reaction [Cyclophosphamide results in increased secretion of TAC1 protein] (PMID 18184328)
- Botulinum Toxins, Type A inhibits the reaction [Hydrochloric Acid results in increased secretion of TAC1 protein] (PMID 18184328)
- Botulinum Toxins, Type A inhibits the reaction [Streptozocin results in decreased expression of TAC1 protein] (PMID 30583000)
- Rivastigmine inhibits the reaction [Botulinum Toxins, Type A results in increased expression of TNF protein] (PMID 29739252)

Effects on cell and tissue processes:
- Botulinum Toxins, Type A affects bone trabecula formation, in Femur (PMID 29739252)
- Rivastigmine inhibits the reaction [Botulinum Toxins, Type A affects bone trabecula formation], in Femur (PMID 29739252)
- Botulinum Toxins, Type A affects calcium ion homeostasis, in Serum (PMID 29739252)
- [Botulinum Toxins, Type A affects calcium ion homeostasis] which results in increased abundance of Calcium, in Serum (PMID 29739252)
- Botulinum Toxins, Type A results in increased cell death, in Osteocytes (PMID 29739252)
- Rivastigmine inhibits the reaction [Botulinum Toxins, Type A results in increased cell death], in Osteocytes (PMID 29739252)
- Botulinum Toxins, Type A affects cell proliferation in bone marrow, in Femur, Bone Marrow (PMID 29739252)
- [Botulinum Toxins, Type A affects cell proliferation in bone marrow] which results in increased necrotic cell death, in Femur, Bone Marrow (PMID 29739252)
- Rivastigmine inhibits the reaction [[Botulinum Toxins, Type A affects cell proliferation in bone marrow] which results in increased necrotic cell death], in Femur, Bone Marrow (PMID 29739252)
- benzyloxycarbonylleucyl-leucyl-leucine aldehyde inhibits the reaction [[Botulinum Toxins, Type A results in increased cellular response to molecule of bacterial origin] which results in increased degradation of Botulinum Toxins, Type A], in Embryo, Mammalian, Cerebral Cortex, Neurons, Cells, Cultured (PMID 32088326)
- Bicuculline promotes the reaction [[Botulinum Toxins, Type A results in increased cellular response to molecule of bacterial origin] which results in increased uptake of Botulinum Toxins, Type A], in Embryo, Mammalian, Cerebral Cortex, Neurons, Cells, Cultured (PMID 32088326)
- Botulinum Toxins, Type A results in increased cellular response to molecule of bacterial origin, in Embryo, Mammalian, Cerebral Cortex, Neurons, Cells, Cultured (PMID 32088326)
- Botulinum Toxins, Type A results in increased cellular response to molecule of bacterial origin, in Embryo, Mammalian, Hippocampus, Neurons, Cells, Cultured (PMID 32088326)
- [Botulinum Toxins, Type A results in increased cellular response to molecule of bacterial origin] which results in increased degradation of Botulinum Toxins, Type A, in Embryo, Mammalian, Cerebral Cortex, Neurons, Cells, Cultured (PMID 32088326)
- [Botulinum Toxins, Type A results in increased cellular response to molecule of bacterial origin] which results in increased uptake of Botulinum Toxins, Type A, in Embryo, Mammalian, Cerebral Cortex, Neurons, Cells, Cultured (PMID 32088326)
- [Botulinum Toxins, Type A results in increased cellular response to molecule of bacterial origin] which results in increased uptake of Botulinum Toxins, Type A, in Embryo, Mammalian, Hippocampus, Neurons, Cells, Cultured (PMID 32088326)
- [[Botulinum Toxins, Type A results in increased cellular response to molecule of bacterial origin] which results in increased uptake of Botulinum Toxins, Type A] which results in increased degradation of Botulinum Toxins, Type A, in Embryo, Mammalian, Cerebral Cortex, Neurons, Cells, Cultured (PMID 32088326)
- [leupeptin co-treated with benzyloxycarbonylleucyl-leucyl-leucine aldehyde] inhibits the reaction [[Botulinum Toxins, Type A results in increased cellular response to molecule of bacterial origin] which results in increased degradation of Botulinum Toxins, Type A], in Embryo, Mammalian, Cerebral Cortex, Neurons, Cells, Cultured (PMID 32088326)
- methyl-beta-cyclodextrin inhibits the reaction [[Botulinum Toxins, Type A results in increased cellular response to molecule of bacterial origin] which results in increased uptake of Botulinum Toxins, Type A], in Embryo, Mammalian, Cerebral Cortex, Neurons, Cells, Cultured (PMID 32088326)
- SU 5402 inhibits the reaction [[Botulinum Toxins, Type A results in increased cellular response to molecule of bacterial origin] which results in increased uptake of Botulinum Toxins, Type A], in Embryo, Mammalian, Cerebral Cortex, Neurons, Cells, Cultured (PMID 32088326)
- tetradecyltrimethylammonium inhibits the reaction [[Botulinum Toxins, Type A results in increased cellular response to molecule of bacterial origin] which results in increased uptake of Botulinum Toxins, Type A], in Embryo, Mammalian, Cerebral Cortex, Neurons, Cells, Cultured (PMID 32088326)
- Tetrodotoxin inhibits the reaction [[Botulinum Toxins, Type A results in increased cellular response to molecule of bacterial origin] which results in increased uptake of Botulinum Toxins, Type A], in Embryo, Mammalian, Cerebral Cortex, Neurons, Cells, Cultured (PMID 32088326)
- Botulinum Toxins, Type A results in increased fat cell differentiation, in Femur, Bone Marrow (PMID 29739252)
- Rivastigmine inhibits the reaction [Botulinum Toxins, Type A results in increased fat cell differentiation], in Femur, Bone Marrow (PMID 29739252)
- Botulinum Toxins, Type A affects glutathione metabolic process, in Bone and Bones (PMID 29739252)
- Botulinum Toxins, Type A affects glutathione metabolic process, in Bone Marrow (PMID 29739252)
- [Botulinum Toxins, Type A affects glutathione metabolic process] which results in decreased abundance of Glutathione, in Bone and Bones (PMID 29739252)
- [Botulinum Toxins, Type A affects glutathione metabolic process] which results in decreased abundance of Glutathione, in Bone Marrow (PMID 29739252)
- Rivastigmine inhibits the reaction [[Botulinum Toxins, Type A affects glutathione metabolic process] which results in decreased abundance of Glutathione], in Bone and Bones (PMID 29739252)
- Rivastigmine inhibits the reaction [[Botulinum Toxins, Type A affects glutathione metabolic process] which results in decreased abundance of Glutathione], in Bone Marrow (PMID 29739252)
- Botulinum Toxins, Type A affects lipid catabolic process, in Bone and Bones (PMID 29739252)
- Botulinum Toxins, Type A affects lipid catabolic process, in Bone Marrow (PMID 29739252)
- [Botulinum Toxins, Type A affects lipid catabolic process] which results in increased abundance of Malondialdehyde, in Bone and Bones (PMID 29739252)
- [Botulinum Toxins, Type A affects lipid catabolic process] which results in increased abundance of Malondialdehyde, in Bone Marrow (PMID 29739252)
- Rivastigmine inhibits the reaction [[Botulinum Toxins, Type A affects lipid catabolic process] which results in increased abundance of Malondialdehyde], in Bone and Bones (PMID 29739252)
- Rivastigmine inhibits the reaction [[Botulinum Toxins, Type A affects lipid catabolic process] which results in increased abundance of Malondialdehyde], in Bone Marrow (PMID 29739252)
- Botulinum Toxins, Type A results in increased macrophage migration, in Bone Marrow, Macrophages (PMID 29739252)
- [Botulinum Toxins, Type A results in increased macrophage migration] which results in increased abundance of CD68 protein, in Bone Marrow, Macrophages (PMID 29739252)
- Rivastigmine inhibits the reaction [[Botulinum Toxins, Type A results in increased macrophage migration] which results in increased abundance of CD68 protein], in Bone Marrow, Macrophages (PMID 29739252)
- Botulinum Toxins, Type A results in decreased memory, in Hippocampus (PMID 37507053)
- Rivastigmine inhibits the reaction [Botulinum Toxins, Type A results in decreased memory], in Hippocampus (PMID 37507053)
- Botulinum Toxins, Type A results in decreased neuron cellular homeostasis, in Hippocampus (PMID 37507053)
- Rivastigmine inhibits the reaction [Botulinum Toxins, Type A results in decreased neuron cellular homeostasis], in Hippocampus (PMID 37507053)
- Botulinum Toxins, Type A affects phosphorus metabolic process, in Serum (PMID 29739252)
- [Botulinum Toxins, Type A affects phosphorus metabolic process] which results in increased abundance of Phosphorus, in Serum (PMID 29739252)
- Rivastigmine inhibits the reaction [[Botulinum Toxins, Type A affects phosphorus metabolic process] which results in increased abundance of Phosphorus], in Serum (PMID 29739252)
- Botulinum Toxins, Type A results in increased positive regulation of microglial cell migration, in Hippocampus (PMID 37507053)
- Rivastigmine inhibits the reaction [Botulinum Toxins, Type A results in increased positive regulation of microglial cell migration], in Hippocampus (PMID 37507053)
- Botulinum Toxins, Type A results in decreased spontaneous synaptic transmission, in Cerebellum, Neurons (PMID 26615023)
